RHEA:59072: cytidylyl-2-hydroxyethylphosphonate methyltransferase

Enzyme classification: EC 2.1.1.308, cytidylyl-2-hydroxyethylphosphonate methyltransferase
Equation: cytidine 5'-{[hydroxy(2-hydroxyethyl)phosphonoyl]phosphate} + AH2 + 2 S-adenosyl-L-methionine = cytidine 5'-({hydroxy[(S)-2-hydroxypropyl]phosphonoyl}phosphate) + 5'-deoxyadenosine + L-methionine + A + S-adenosyl-L-homocysteine + 2 H(+)
Left side:
- cytidine 5'-{[hydroxy(2-hydroxyethyl)phosphonoyl]phosphate} [cytidine 5'-{[hydroxy(2-hydroxyethyl)phosphonoyl]phosphate}(2−)]: CHEBI:142876; formula C11H17N3O11P2, charge -2; SMILES Nc1ccn([C@@H]2O[C@H](COP(=O)([O-])OP(=O)([O-])CCO)[C@@H](O)[C@H]2O)c(=O)n1
- AH2 [hydrogen donor]: CHEBI:17499; formula H2R, charge 0; SMILES [H]*[H]
- 2 x S-adenosyl-L-methionine [S-adenosyl-L-methionine zwitterion]: CHEBI:59789; formula C15H23N6O5S, charge 1; SMILES C[S+](CC[C@H]([NH3+])C(=O)[O-])C[C@H]1O[C@@H](n2cnc3c(N)ncnc32)[C@H](O)[C@@H]1O
Right side:
- cytidine 5'-({hydroxy[(S)-2-hydroxypropyl]phosphonoyl}phosphate) [cytidine 5'-({hydroxy[(S)-2-hydroxypropyl]phosphonoyl}phosphate)(2−)]: CHEBI:142877; formula C12H19N3O11P2, charge -2; SMILES C[C@H](O)CP(=O)([O-])OP(=O)([O-])OC[C@H]1O[C@@H](n2ccc(N)nc2=O)[C@H](O)[C@@H]1O
- 5'-deoxyadenosine: CHEBI:17319; formula C10H13N5O3, charge 0; SMILES C[C@H]1O[C@@H](n2cnc3c(N)ncnc32)[C@H](O)[C@@H]1O
- L-methionine [L-methionine zwitterion]: CHEBI:57844; formula C5H11NO2S, charge 0; SMILES CSCC[C@H]([NH3+])C(=O)[O-]
- A [hydrogen acceptor]: CHEBI:13193; formula R, charge 0; SMILES *
- S-adenosyl-L-homocysteine [S-adenosyl-L-homocysteine zwitterion]: CHEBI:57856; formula C14H20N6O5S, charge 0; SMILES Nc1ncnc2c1ncn2[C@@H]1O[C@H](CSCC[C@H]([NH3+])C(=O)[O-])[C@@H](O)[C@H]1O
- 2 x H(+) [hydron]: CHEBI:15378; formula H, charge 1; SMILES [H+]
Reaction SMILES (left to right): NC1=NC(=O)N([C@@H]2O[C@H](COP(=O)([O-])OP(=O)([O-])CCO)[C@@H](O)[C@H]2O)C=C1.[H]*[H].C[S+](CC[C@H]([NH3+])C(=O)[O-])C[C@H]1O[C@@H](N2C=NC3=C2N=CN=C3N)[C@H](O)[C@@H]1O.C[S+](CC[C@H]([NH3+])C(=O)[O-])C[C@H]1O[C@@H](N2C=NC3=C2N=CN=C3N)[C@H](O)[C@@H]1O>>C[C@H](O)CP(=O)([O-])OP(=O)([O-])OC[C@H]1O[C@@H](N2C=CC(N)=NC2=O)[C@H](O)[C@@H]1O.C[C@H]1O[C@@H](N2C=NC3=C(N)N=CN=C32)[C@H](O)[C@@H]1O.CSCC[C@H]([NH3+])C(=O)[O-].*.NC1=NC=NC2=C1N=CN2[C@@H]1O[C@H](CSCC[C@H]([NH3+])C(=O)[O-])[C@@H](O)[C@H]1O.[H+].[H+]
Status: approved, chemically balanced.
Cross-references: MetaCyc RXN-9010
Comment: Multi-step reaction: RHEA:76295 + RHEA:81883 + RHEA:76471

Enzymes curated in Swiss-Prot (1 proteins, 1 organisms):
- Streptomyces wedmorensis: fom3, Cytidylyl-2-hydroxyethylphosphonate methyltransferase (Q56184; physiological direction left-to-right; experimental; PMID:28678474)

Literature: PMID:17220970, PMID:29345912, PMID:24370735, PMID:28678474, PMID:29966085
